Organism: Borreliella burgdorferi (strain ATCC 35210 / DSM 4680 / CIP 102532 / B31) (Borrelia burgdorferi)

Sub-pathway: glycine from L-serine
Step 1 of 1: Serine hydroxymethyltransferase, gene glyA (BB_0601), UniProt O51547, EC 2.1.2.1
  (6R)-5,10-methylene-5,6,7,8-tetrahydrofolate + glycine + H2O = (6S)-5,6,7,8-tetrahydrofolate + L-serine [RHEA:15481]
  Cofactors: pyridoxal 5'-phosphate
  Location: Cytoplasm
  Evidence for the pathway: by sequence model

Pathway: glycine biosynthesis (amino-acid biosynthesis) in Borreliella burgdorferi (strain ATCC 35210 / DSM 4680 / CIP 102532 / B31) (Borrelia burgdorferi).
